GAS2: pathway-derived functional interactions
Reactome functional interaction network. Organism: Homo sapiens.

- GAS2 is acted on by [activation, catalysis] CASP3.
- GAS2 is acted on by [catalysis] CASP7.
- GAS2 is acted on by [expression control] EP300, FOXA1, RAD21.